RIF1 (Homo sapiens): relations recorded in PhosphoSitePlus

RIF1 has its phosphorylation controlled by ATM [PMID 17478428, 17525332]; AURKB [PMID 18669648, 20068231, 20686112, 21712546, 21851590, 21983960 and 15 more]; CHEK1 [PMID 18669648, 20068231, 20686112, 21712546, 21851590, 21983960 and 15 more].